YAF2
Organism: Homo sapiens
Identifier: Q8IY57
Protein name: YY1-associated factor 2

Regulation collected from pathway and interaction resources:
1. ATM (Serine-protein kinase ATM) acts on YAF2 [SPIKE; PMID 17525332]
2. Binding partners, no direction known: BMI1 [HINT, InnateDB; PMID 33961781, 34316702, 24457600]; RING1 [HINT, HuRI, IntAct; PMID 33961781, 21516116, 25416956]; RNF2 [DIP, HINT, HuRI, InnateDB; PMID 20696397, 26496610, 33961781, 24457600]; YY1 [DOMINO, HPRD, Lit-BM-17, SPIKE; PMID 9016636]

Intercellular roles and location: intracellular